Reaction: formaldehyde + CO2 + succinate + Protein N6-methyl-L-lysine = 2-oxoglutarate + H(+) + Protein N6,N6-dimethyl-L-lysine + O2
Mass and charge balanced.
Compounds:
- formaldehyde (MNXM1364673; chebi:16842), CH2O, charge 0, SMILES [H]C([H])=O
- CO2 (MNXM13; chebi:16526), CO2, charge 0, SMILES O=C=O
- succinate (MNXM25; chebi:30031), C4H4O4, charge -2, SMILES O=C([O-])CCC(=O)[O-]
- Protein N6-methyl-L-lysine (MNXM741640; seedM:cpd12736), C8H16N3O2*2, charge 1, SMILES [*]NC(=O)[C@H](CCCC[NH2+]C)NC([*])=O
- 2-oxoglutarate (MNXM1368744; chebi:16810), C5H4O5, charge -2, SMILES O=C([O-])CCC(=O)C(=O)[O-]
- H(+) (MNXM1; mnx:PROTON), H, charge 1, SMILES [H+]
- Protein N6,N6-dimethyl-L-lysine (MNXM4089; chebi:8552), C9H17N3O2*2, charge 0, SMILES [*]NC(=O)[C@H](CCCCN(C)C)NC([*])=O
- O2 (MNXM735438; chebi:15379), O2, charge 0, SMILES O=O

The same reaction in each source database:
- ModelSEED: O2 + 2-Oxoglutarate + Protein N6,N6-dimethyl-L-lysine = CO2 + Succinate + Formaldehyde + Protein N6-methyl-L-lysine

Names: protein-N6,N6-dimethyl-L-lysine,2-oxoglutarate:oxygen oxidoreductase; H3-K36-specific demethylase; JHDM1A; JmjC domain-containing histone demethylase 1A; R09510; [histone-H3]-lysine-36 demethylase; histone demethylase; histone-lysine (H3-K36) demethylase; protein-6-N,6-N-dimethyl-L-lysine,2-oxoglutarate:oxygen oxidoreductase; [histone H3]-dimethyl-L-lysine(36) demethylase
EC numbers: 1.14.11.27 ([histone H3]-dimethyl-L-lysine(36) demethylase)
Source identifiers: ModelSEED rxn16352
MetaNetX MNXR173739
